Curated chemical-gene interactions, Comparative Toxicogenomics Database
Organism: Musca domestica

The compound results in increased activity of protein:
- RDL (PMID 17201770)

Interactions in context:
- Cimetidine inhibits the reaction [the compound results in increased activity of HISCL1 protein] (PMID 27139242)
- the compound binds to and results in increased activity of HISCL1 protein (PMID 27139242)
- picrotoxinin inhibits the reaction [the compound results in increased activity of HISCL1 protein] (PMID 27139242)
- Tubocurarine affects the reaction [the compound binds to and results in increased activity of HISCL1 protein] (PMID 27139242)
- fipronil inhibits the reaction [the compound results in increased activity of RDL protein] (PMID 17201770)
- Hexachlorocyclohexane inhibits the reaction [the compound results in increased activity of RDL protein] (PMID 17201770)
- picrotoxinin inhibits the reaction [the compound results in increased activity of RDL protein] (PMID 17201770)

Compound: gamma-Aminobutyric Acid (MeSH D005680)
